p38 signaling mediated by MAPKAP kinases
Source: NCI Pathway Interaction Database, through Pathway Commons. Organism: Homo sapiens.
These relations were computed from reaction records, so a cited paper may support only one of the underlying steps.

Network:
MAPKAPK2 changes the state of HSPB1 [PMID 1332886, 1730670, 7750577, 8626550, 9628874, 10383393 and 136 more].
MAPKAPK3 changes the state of HSPB1 [PMID 1332886, 1730670, 7750577, 8626550, 9628874, 10383393 and 121 more].
MAPK11 controls phosphorylation of CDC25B [PMID 11333986, 15629715, 16861915, 19690332, 21558810, 21712546 and 10 more]; CREB1 [PMID 1545823, 8688081, 8887554, 9528766, 9687510, 9770464 and 10 more]; ETV1 [PMID 11551945]; HSPB1 [PMID 1332886, 7750577, 8626550, 9628874]; LSP1 [PMID 8995217, 17481585]; MAPK14 [PMID 10779545, 11844797]; SRF [PMID 10318869]; TH [PMID 9288946]; TSC2 [PMID 12582162]; YWHAZ [PMID 12861023].
MAPK14 controls phosphorylation of CDC25B [PMID 11333986, 15629715]; CREB1 [PMID 1545823, 8688081, 8887554, 9528766, 9687510, 9770464 and 10 more]; ETV1 [PMID 11551945]; HSPB1 [PMID 1332886, 7750577, 8626550, 9628874, 22394512, 23186163 and 5 more]; LSP1 [PMID 8995217, 17481585]; SRF [PMID 10318869]; TH [PMID 9288946]; TSC2 [PMID 12582162]; YWHAZ [PMID 12861023].
MAPKAPK2 controls phosphorylation of CDC25B [PMID 11333986, 12400006, 15128871, 15150265, 15629715, 15908796 and 28 more]; CREB1 [PMID 1545823, 2052361, 2573431, 7551568, 7608156, 7798217 and 138 more]; ETV1 [PMID 11551945]; HSPB1 [PMID 1332886, 1730670, 7750577, 8626550, 9628874, 10383393 and 136 more]; LSP1 [PMID 8995217, 17001009, 17481585, 19367720, 19413330, 20058876 and 18 more]; MAPK14 [PMID 10779545, 11844797]; SRF [PMID 1547771, 8413226, 10318869, 11859076, 12660819, 12684542 and 7 more]; TH [PMID 1680128, 7901013, 9288946, 9553069, 9920892, 11359875 and 17 more]; TSC2 [PMID 12582162, 17597835, 20015877, 20363803, 21712546, 21983960 and 9 more]; YWHAZ [PMID 11956222, 12042314, 12861023, 16376338, 18559254, 19451227 and 5 more].
MAPKAPK3 controls phosphorylation of HSPB1 [PMID 1332886, 1730670, 7750577, 8626550, 9628874, 10383393 and 121 more].
Found in complexes with one another: CDC25B, SFN.
Found in complexes with one another: CDC25B, YWHAB.
Found in complexes with one another: CDC25B, YWHAE.
Found in complexes with one another: CDC25B, YWHAG.
Found in complexes with one another: CDC25B, YWHAH.
Found in complexes with one another: CDC25B, YWHAQ.
Found in complexes with one another: CDC25B, YWHAZ.
Found in complexes with one another: SFN, TSC2.
Found in complexes with one another: TSC2, YWHAB.
Found in complexes with one another: TSC2, YWHAE.
Found in complexes with one another: TSC2, YWHAG.
Found in complexes with one another: TSC2, YWHAH.
Found in complexes with one another: TSC2, YWHAQ.
Found in complexes with one another: TSC2, YWHAZ.
Found in complexes with one another: MAPK11, MAPKAPK2, TCF3.
Found in complexes with one another: MAPK11, MAPKAPK3.
Found in complexes with one another: MAPK14, MAPKAPK2, TCF3.
Found in complexes with one another: MAPK14, MAPKAPK3.
Found in complexes with one another: RAF1, YWHAZ [PMID 17097148, 18332145].

Genes (21): CDC25B, CREB1, ETV1, HSPB1, LSP1, MAPK11, MAPK14, MAPKAPK2, MAPKAPK3, RAF1, SFN, SRF, TCF3, TH, TSC2, YWHAB, YWHAE, YWHAG, YWHAH, YWHAQ, YWHAZ